L-alanine degradation IV (MetaCyc pathway; reactions matched in BKMS-react)

1. L-alanine + H2O + NAD+ = pyruvate + NH3 + NADH + H+
   enzyme: alanine dehydrogenase (EC 1.4.1.1) [Bacillus subtilis subsp. subtilis str. 168 ald]; aspartate dehydrogenase (EC 1.4.1.21); valine dehydrogenase (NAD+) (EC 1.4.1.23); secondary-alkyl amine dehydrogenase [NAD(P)+] (EC 1.4.1.28); glutamate dehydrogenase [NAD(P)+] (EC 1.4.1.3) [Homo sapiens GLUD1, GLUD2; Mus musculus Glud1; Arabidopsis thaliana GDH1, GDH2, GSH3]; valine dehydrogenase (NADP+) (EC 1.4.1.8); leucine dehydrogenase (EC 1.4.1.9) [Bacillus subtilis subsp. subtilis str. 168 yqiT]
   note: natural substrates
   ids: KEGG R00396; MetaCyc ALANINE-DEHYDROGENASE-RXN; SABIO-RK 857; BRENDA BR33794
Gene names in square brackets are Swiss-Prot proteins with that EC number.